Organism: Homo sapiens
Source: DisGeNet, disease

Members (4):
- BRAF, ERBB2, MXRA5, SLC67A1

Category: Bronchioloalveolar Adenocarcinoma